Regulon: T-box(Ile) regulon
Species: Lactobacillus fermentum IFO 3956
Database: RegPrecise 3
Biological process: Amino acid metabolism
Effector: Ile-tRNA
Regulator family: RF00230
Regulog: T-box(Ile) - Lactobacillaceae
Regulator type: RNA regulatory element
Size: 2 genes in 2 operons
Method: comparative genomics reconstruction; positions are relative to the first gene's start codon

Regulated operons:
Operon ileS
  Element: TAAAAGCATTGATGG... at -273 (score 103.6)
  ileS (LAF_0582): Isoleucyl-tRNA synthetase (EC 6.1.1.5)
Operon ilvE
  Element: AAACAACGCGATGAG... at -444 (score 90.9)
  ilvE (LAF_0922): Branched-chain amino acid aminotransferase (EC 2.6.1.42)
